IL2 signaling events mediated by STAT5
Source: NCI Pathway Interaction Database, through Pathway Commons. Organism: Homo sapiens.
Genes (30): BCL2, BCL2L1, CCNA2, CCND2, CCND3, CDK6, ELF1, FASLG, FOXP3, GAB2, GRB2, IL2, IL2RA, IL2RB, IL2RG, IL4, JAK1, JAK3, LCK, LTA, MYC, PIK3CA, PIK3R1, PRF1, PTPN11, SHC1, SOS1, SP1, STAT5A, STAT5B
Pathway Commons derived these pairs by rule from the database's reactions. Any PMIDs belong to those reactions, and may not test the pair.

Network:
- ELF1 controls expression of IL2RA [PMID 9104808, 9121484, 9395528, 11485747].
- Each of GAB2, GRB2, IL2, IL2RA, IL2RB, IL2RG, JAK1, JAK3, LCK, PIK3R1, SHC1, SOS1 controls expression of CCND3 [PMID 9390691, 10072077].
- PIK3CA controls expression of CCND3 [PMID 9390691, 10072077, 20453058].
- PTPN11 controls expression of CCND3 [PMID 9390691, 10072077, 32417439].
- SP1 controls expression of CCND2 [PMID 10072077, 11160217].
- STAT5A controls expression of BCL2L1 [PMID 8617294, 10679091, 15498775, 23103841, 23275004]; BCL2 [PMID 8617294, 10679091]; CCNA2, CDK6 [PMID 10072077]; CCND2 [PMID 10072077, 11160217]; CCND3 [PMID 9390691, 10072077]; FASLG [PMID 10514006]; FOXP3 [PMID 16645171, 17182565]; IL2RA [PMID 9104808, 9121484, 9395528, 11485747]; IL4 [PMID 14614860, 15004274, 16434616]; LTA [PMID 9541574]; MYC [PMID 10679091]; PRF1 [PMID 10544201].
- STAT5B controls expression of BCL2L1 [PMID 8617294, 10679091, 15498775, 23103841, 23275004]; BCL2 [PMID 8617294, 10679091]; CCNA2, CDK6 [PMID 10072077]; CCND2 [PMID 10072077, 11160217]; CCND3 [PMID 9390691, 10072077]; FASLG [PMID 10514006]; FOXP3 [PMID 16645171, 17182565]; IL2RA [PMID 9104808, 9121484, 9395528, 11485747]; IL4 [PMID 14614860, 15004274]; LTA [PMID 9541574]; MYC [PMID 10679091]; PRF1 [PMID 10544201].
- Found in complexes with one another: GAB2, GRB2, IL2, IL2RA, IL2RB, IL2RG, JAK1, JAK3, LCK, PIK3CA, PIK3R1, PTPN11, SHC1, SOS1 [PMID 2303462, 7556090, 8112292, 8943348, 9489702, 9716598 and 29 more].